Candidate Homo sapiens genes, from OCR of the figure and alias matching: SRC, HGF, CTNNB1, EGFR

Caption: A compiled summary of signaling pathways activated by prostanoid receptor PGE2 receptor 2 (EP2) in osteocytes, neurodegenerative diseases, and colon cancer (see text for details). EP2 is a G protein-coupled receptor that activates the heterotrimeric Gs (αβγ) protein. β-Catenin can be recruited by EP2-mediated signaling by 1) phosphatidylinositol 3-kinase (PI3K)/Akt/GSK3β, which preferentially phosphorylates β-catenin at Ser552, 2) binding of the Gα complex to axin and release of β-catenin from the axin-β-catenin-GSK3β complex, 3) generation of cAMP by adenylate cyclase (AC) and activation of PKA, which preferentially phosphorylates β-catenin at Ser675, 4) recruitment by EP2 of β-arrestin 1 and phosphorylation of Src-kinase, which then transactivates the EGF receptor (EGFR) signaling network of PI3K/Akt, and 5) the hepatocyte growth factor (HGF)/tyrosine-protein kinase Met (c-Met) pathway. The study found Akt-GSK3β-β-catenin and ERK (shown in red and bold font), but not cAMP-PKA (shown in blue and italic font), to be important in mechanotransduction. CREB, cAMP-response element-binding protein; EPAC, exchange protein directly activated by cAMP; Rap, Rap GTP-binding protein.
Paper: Mechanotransduction signaling in podocytes from fluid flow shear stress. Tarak Srivastava, et al. Am J Physiol Renal Physiol. 2018 Jan 1;314(1):F22-F34. PMC5866353, F1
Pathway figure: Compiled summary of signaling pathways activated by prostanoid receptor PGE2 receptor 2 (EP2) in osteocytes, neurodegenerative diseases, and colon cancer (see text for details)
